PHKB (phosphorylase kinase, beta)
Signalling relations curated in SPIKE. Organism: Homo sapiens.

- Member of: PHK (complex)
- Interacts with: ADISSP (IP) [PMID 16189514]; HNRNPC (IP) [PMID 16189514]